Ribose-phosphate pyrophosphokinase 3 (PRS3, YHL011C, UniProt P38689); also called Phosphoribosyl pyrophosphate synthase 3

Organism: Saccharomyces cerevisiae S288C
EC: 2.7.6.1
Location: Cytoplasm
General function: Involved in magnesium ion binding
Specific function: 5-phosphoribose 1-diphosphate synthase involved in nucleotide, histidine, and tryptophan biosynthesis. Active in heteromultimeric complexes with other 5-phosphoribose 1- diphosphate synthases (PRS2, PRS3, PRS4 and PRS5)

Pathways:
Histidine Biosynthesis (PW002418); Pentose phosphate pathway (ec00030); Purine metabolism (ec00230)

Reactions:
D-Ribose 5-phosphate + Adenosine triphosphate => Adenosine monophosphate + hydron + Phosphoribosyl pyrophosphate
Adenosine triphosphate + alpha-D-ribose 5-phosphate <=> Adenosine monophosphate + hydron + Phosphoribosyl pyrophosphate

Metabolites:
Adenosine monophosphate; Adenosine triphosphate; D-Ribose 5-phosphate; Phosphoribosyl pyrophosphate; alpha-D-ribose 5-phosphate; hydron

Gene Ontology:
Function: binding; ion binding; cation binding; metal ion binding; catalytic activity; magnesium ion binding; transferase activity; transferase activity, transferring phosphorus-containing groups; diphosphotransferase activity; ribose phosphate diphosphokinase activity
Process: biosynthetic process; nucleoside metabolic process; cellular biosynthetic process; metabolic process; nucleoside monophosphate metabolic process; nucleoside monophosphate biosynthetic process; nitrogen compound metabolic process; cellular nitrogen compound metabolic process; nucleotide biosynthetic process; nucleobase, nucleoside, nucleotide and nucleic acid metabolic process; nucleobase, nucleoside and nucleotide metabolic process; nucleoside phosphate metabolic process; ribonucleoside monophosphate biosynthetic process; nucleotide metabolic process

References:
PMID 7992503, PMID 8091229, PMID 17322287, PMID 10212224, PMID 10514564, PMID 14562095, PMID 15280369